Text mining of the figure suggests these Homo sapiens genes: ATF6, EIF2A, ATF4, XBP1

Caption: BiP as master regulator of the Unfolded Protein Response. Upon accumulation of unfolded peptides in the Endoplasmic Reticulum (ER) the chaperone BiP is titrated away from the stress sensors PKR-like ER kinase (PERK), inositol-requiring protein 1 (IRE1) and activating transcription factor 6 (ATF6). When released by BiP, PERK homodimerizes and autophosphorylates before phosphorylating the alpha subunit of the eukaryotic initiation factor 2 (eIF2α). eIF2α phosphorylation inhibits transcription while activating the transcription factor ATF4 and its target gene C/EBP homologous protein (CHOP). CHOP induces apoptosis by suppressing Bcl-2 and activating Bim and Bax gene expression. Similarly to PERK, the kinase/endonuclease IRE1 homodimerizes and autophosphorylates before splicing Xbp1 mRNA (Xbp1u: Xbp1 unspliced; Xbp1s: Xbp1 spliced). The third branch of the UPR is activated after cleavage of the transcription factor ATF6 in the Golgi (cATF6). Both cATF6 and Xbp1s regulate transcription of pro-survival genes like Glucose Regulated Proteins 78 and 94 (GRP78 and 94) and Protein Disulfide Isomerases (PDIs). In addition to its canonical function in the ER, it has also been shown that BiP can localize to the plasma membrane and regulate the Akt/PI3K pathway. (Yellow dots indicate phosphorylation. For simplicity PERK and IRE1 are shown as monomers).
Paper: The Molecular Chaperone GRP78/BiP in the Development of Chemoresistance: Mechanism and Possible Treatment. Corinna Roller, et al. Front Pharmacol. 2013;4:10. PMC3568707, Figure 1
Pathway figure: BiP as master regulator of the Unfolded Protein Response
